iS_1188: Pentose Phosphate Pathway
Organism: Shigella flexneri 2a str. 2457T
12 reactions and 12 genes.

1. Glucose 6-phosphate dehydrogenase, EC 1.1.1.363, 1.1.1.49
   D-Glucose 6-phosphate + Nicotinamide adenine dinucleotide phosphate <=> 6-phospho-D-glucono-1,5-lactone + H+ + Nicotinamide adenine dinucleotide phosphate - reduced  (cytosol)
   Genes: zwf
   Rhea 15842, 15843; KEGG R00835; MetaNetX MNXR99907

2. 6-phosphogluconolactonase, EC 3.1.1.31
   6-phospho-D-glucono-1,5-lactone + H2O => 6-Phospho-D-gluconate + H+  (cytosol)
   Genes: ybhE
   Rhea 12559, 12556; KEGG R02035; MetaNetX MNXR102539

3. 6-phosphogluconate dehydratase, EC 4.2.1.12
   6-Phospho-D-gluconate => 2-Dehydro-3-deoxy-D-gluconate 6-phosphate + H2O  (cytosol)
   Genes: edd
   Rhea 17280, 17278; KEGG R02036; MetaNetX MNXR97898

4. 2-dehydro-3-deoxy-phosphogluconate aldolase, EC 4.1.2.14, 4.1.2.55
   2-Dehydro-3-deoxy-D-gluconate 6-phosphate => Glyceraldehyde 3-phosphate + Pyruvate  (cytosol)
   Genes: eda
   Rhea 17092, 17091; KEGG R05605; MetaNetX MNXR97897

5. Transaldolase, EC 2.2.1.2
   Glyceraldehyde 3-phosphate + Sedoheptulose 7-phosphate <=> D-Erythrose 4-phosphate + D-Fructose 6-phosphate  (cytosol)
   Genes: talA or talB
   Rhea 17056, 17055; KEGG R01827; MetaNetX MNXR104715

6. Sedoheptulose 1,7-bisphosphate D-glyceraldehyde-3-phosphate-lyase, EC 4.1.2.13
   Sedoheptulose 1,7-bisphosphate <=> Dihydroxyacetone phosphate + D-Erythrose 4-phosphate  (cytosol)
   Genes: fba
   Rhea 30167, 30170; KEGG R01829; MetaNetX MNXR99461

7. Transketolase, EC 2.2.1.1
   D-Erythrose 4-phosphate + D-Xylulose 5-phosphate <=> D-Fructose 6-phosphate + Glyceraldehyde 3-phosphate  (cytosol)
   Genes: tktB
   Rhea 27627, 27628; KEGG R01830; MetaNetX MNXR104869

8. Transketolase, EC 2.2.1.1
   Alpha-D-Ribose 5-phosphate + D-Xylulose 5-phosphate <=> Glyceraldehyde 3-phosphate + Sedoheptulose 7-phosphate  (cytosol)
   Genes: tktB
   MetaNetX MNXR104868

9. Phosphofructokinase (s7p), EC 2.7.1.11
   ATP + Sedoheptulose 7-phosphate => ADP + H+ + Sedoheptulose 1,7-bisphosphate  (cytosol)
   Genes: pfkA
   Rhea 31445, 31446; KEGG R01843; MetaNetX MNXR102510

10. Phosphogluconate dehydrogenase, EC 1.1.1.44, 1.1.1.351
   6-Phospho-D-gluconate + Nicotinamide adenine dinucleotide phosphate => CO2 + Nicotinamide adenine dinucleotide phosphate - reduced + D-Ribulose 5-phosphate  (cytosol)
   Genes: gnd
   Rhea 10116, 10117; KEGG R01528; MetaNetX MNXR100389

11. Ribulose 5-phosphate 3-epimerase, EC 5.1.3.1
   D-Ribulose 5-phosphate <=> D-Xylulose 5-phosphate  (cytosol)
   Genes: rpe
   Rhea 13677, 13680; KEGG R01529; MetaNetX MNXR104083

12. Ribose-5-phosphate isomerase, EC 5.3.1.6
   Alpha-D-Ribose 5-phosphate <=> D-Ribulose 5-phosphate  (cytosol)
   Genes: rpiA
   MetaNetX MNXR104084